CARHSP1: innate immunity interactions
Curated in InnateDB. Organism: Homo sapiens.

Phosphorylation of CARHSP1 by AKT1 (phosphorylation reaction; AKT1 as enzyme, CARHSP1 as enzyme target). in-gel kinase assay, PMID 15910284; protein kinase assay, PMID 15910284
Phosphorylation of CARHSP1 by DYRK2 (phosphorylation reaction; DYRK2 as enzyme, CARHSP1 as enzyme target). in-gel kinase assay, PMID 15910284; protein kinase assay, PMID 15910284
Phosphorylation of CARHSP1 by RPS6KA1 (phosphorylation reaction; RPS6KA1 as enzyme, CARHSP1 as enzyme target). in-gel kinase assay, PMID 15910284; protein kinase assay, PMID 15910284
Phosphorylation of CARHSP1 by SGK1 (phosphorylation reaction; SGK1 as enzyme, CARHSP1 as enzyme target). in-gel kinase assay, PMID 15910284; protein kinase assay, PMID 15910284